Reaction: 2-hydroxyglutarate (MNXM1101251) [side 1] + 2-oxoglutarate (MNXM1368744) [side 2] = 2-hydroxyglutarate (MNXM1101251) [side 2] + 2-oxoglutarate (MNXM1368744) [side 1]
Mass and charge balanced. Transport between compartments.

The same reaction in each source database:
- BiGG: 2-Oxoglutarate [cytosol] + 2-Hydroxy-Glutarate [extracellular] = 2-Oxoglutarate [extracellular] + 2-Hydroxy-Glutarate [cytosol]
- VMH: 2-Oxoglutarate [extracellular] + 2-hydroxyglutarate [cytosol] => 2-Oxoglutarate [cytosol] + 2-hydroxyglutarate [extracellular]

Names: Transport of 2-Hydroxy-Glutarate, Extracellular, Antiport

Source identifiers: BiGG 2HYDOGOAT3t, VMH 2HYDOGOAT3t
MetaNetX MNXR153881
